RHEA:86387: torosachrysone 7,10'-coupling laccase

Enzyme classification: EC 1.10.3.18, torosachrysone 7,10'-coupling laccase
Equation: 4 (R)-torosachrysone + O2 = 2 phlegmacin + 2 H2O + 2 H(+)
Left side:
- 4 x (R)-torosachrysone: CHEBI:212864; formula C16H16O5, charge 0; SMILES COc1cc(O)c2c(O)c3c(cc2c1)C[C@@](C)(O)CC3=O
- O2 [dioxygen]: CHEBI:15379; formula O2, charge 0; SMILES O=O
Right side:
- 2 x phlegmacin [phlegmacin(1−)]: CHEBI:233990; formula C32H29O10, charge -1; SMILES COc1cc(O)c2c(O)c3c(c(-c4c(OC)cc5cc6c(c(O)c5c4[O-])C(=O)C[C@](C)(O)C6)c2c1)C[C@@](C)(O)CC3=O
- 2 x H2O [water]: CHEBI:15377; formula H2O, charge 0; SMILES O
- 2 x H(+) [hydron]: CHEBI:15378; formula H, charge 1; SMILES [H+]
Reaction SMILES (left to right): COC1=CC(O)=C2C(=C1)/C=C1/C[C@@](C)(O)CC(=O)/C1=C/2O.COC1=CC(O)=C2C(=C1)/C=C1/C[C@@](C)(O)CC(=O)/C1=C/2O.COC1=CC(O)=C2C(=C1)/C=C1/C[C@@](C)(O)CC(=O)/C1=C/2O.COC1=CC(O)=C2C(=C1)/C=C1/C[C@@](C)(O)CC(=O)/C1=C/2O.O=O>>COC1=CC(O)=C2C(=C1)C(C1=C(OC)/C=C3/C=C4/C[C@@](C)(O)CC(=O)/C4=C(O)/C3=C\1[O-])=C1/C[C@@](C)(O)CC(=O)/C1=C/2O.COC1=CC(O)=C2C(=C1)C(C1=C(OC)/C=C3/C=C4/C[C@@](C)(O)CC(=O)/C4=C(O)/C3=C\1[O-])=C1/C[C@@](C)(O)CC(=O)/C1=C/2O.[H]O[H].[H]O[H].[H+].[H+]
Status: approved, chemically balanced.
Cross-references: MetaCyc RXN-25258; KEGG R13612

Enzymes curated in Swiss-Prot (1 proteins, 1 organisms):
- Talaromyces sp: phlC, Multicopper oxidase phlC (P0DYC3; physiological direction left-to-right; experimental; PMID:35274920)

Literature: PMID:35274920
